A pathway in Homo sapiens.

How the pathway is wired (the order is not curated; it follows the arrows of the diagram):
1. Genomic RNA [respiratory epithelial cell] -> (orf6 sgRNA, N sgRNA, orf9b sgRNA) (transcription/translation) (dashed line)
2. (orf6 sgRNA, N sgRNA, orf9b sgRNA) leads to DDX58 (RIGI) [respiratory epithelial cell] (dashed line)
3. DDX58 (RIGI) [respiratory epithelial cell] stimulates TRAF6:TRAF3:MAVS:TOMM70 complex
4. TRAF6:TRAF3:MAVS:TOMM70 complex stimulates (TBK1, IKBKE)
5. (TBK1, IKBKE) stimulates IRF3 [respiratory epithelial cell]
6. IRF3 [respiratory epithelial cell] leads to IRF3 [nucleus] (inhibited by orf6 [respiratory epithelial cell]; PMID 32733001)
7. IRF3 [nucleus] -> IFNB1 [nucleus] (transcription/translation)
8. IFNB1 [nucleus] leads to IFN antiviral signaling [respiratory epithelial cell] (dashed line)
9. orf6 sgRNA [respiratory epithelial cell] leads to orf6 [respiratory epithelial cell] (dashed line)
10. orf6 [respiratory epithelial cell] inhibits IFN antiviral signaling [respiratory epithelial cell]
11. orf9b sgRNA [respiratory epithelial cell] leads to orf9b [respiratory epithelial cell] (dashed line)
12. orf9b [respiratory epithelial cell] inhibits TOMM70 [respiratory epithelial cell] (PMID 32728199)
13. orf9b [respiratory epithelial cell] <-> orf9b {P at Ser53} [respiratory epithelial cell]
14. N sgRNA [respiratory epithelial cell] leads to N [respiratory epithelial cell] (dashed line)
15. N [respiratory epithelial cell] inhibits DDX58 (RIGI) [respiratory epithelial cell] (PMID 33801464)

Members (14): IFNB1, TBK1, RIGI, orf6 sgRNA, N, TRAF6, TRAF3, MAVS, TOMM70, 9b, 6, IRF3, N sgRNA, IKBKE

Pathway name: SARS-CoV-2 B.1.1.7 variant antagonises innate immune activation
Organism: Homo sapiens. WikiPathways WP5116.
Classified as: COVID-19; epithelial cell of upper respiratory tract; innate immune response pathway; severe acute respiratory syndrome

This pathway describes the antagonistic effects of the SARS-CoV-2 B.1.1.7 (Alpha) variant on innate immune activation. The pathway is based on Figure 5 from Thorne et al..

SARS-CoV-2 is known to antagonize innate immune activation, and the highly transmissible B.1.1.7 variant does this more effectively by increased RNA synthesis and increased protein expression of key innate immune antagonists, orf9b, orf6 and N:
N prevents activation of RNA sensor RIG-1 (DDX58), orf6 inhibits IRF3 nuclear translocation and subsequent type 1 interferon production and orf9b inhibits RNA-sensing by binding to TOM70 (TOMM70). The latter interaction is regulated by phosphorylation of orf9b on Ser53; orf9b that is phosphorylated on Ser53 cannot bind to TOM70.

Diagram labels: Subgenomic RNAs; Respiratory epithelial cell; Nucleus
Notes on components:
- N: PDB structure for SARS-CoV strain: 6JYT
- orf9b: promotes mitochondrial fusion
- orf9b {P at Ser53}: promotes mitochondrial fusion
References:
- Lucy G Thorne et al. (2021) Evolution of enhanced innate immune evasion by the SARS-CoV-2 B.1.1.7 UK variant bioRxiv, https://www.biorxiv.org/content/10.1101/2021.06.06.446826v1.full. PMID 34127972
- Walls AC et al. (2020) Structure, Function, and Antigenicity of the SARS-CoV-2 Spike Glycoprotein. Cell. PMID 32155444
- Jiang HW et al. (2020) SARS-CoV-2 Orf9b suppresses type I interferon responses by targeting TOM70. Cell Mol Immunol. PMID 32728199
- Oh SJ et al. (2021) SARS-CoV-2 Nucleocapsid Protein Targets RIG-I-Like Receptor Pathways to Inhibit the Induction of Interferon Response. Cells. PMID 33801464
- Lei X et al. (2020) Activation and evasion of type I interferon responses by SARS-CoV-2. Nat Commun. PMID 32733001